Organism: Homo sapiens

Steps in order:

Step 1: eIF2:GTP is hydrolyzed, eIFs are released
Once the Met-tRNAi has recognized the AUG, eIF2-bound GTP is hydrolyzed. The reaction is catalyzed by eIF5 (or eIF5B) and is thought to cause dissociation of all other initiation factors and allow joining of the large 60S ribosomal subunit. Release of the initiation factors from 40S leaves the Met-tRNAi in the ribosomal P-site base-paired to the start codon on the mRNA.
Reaction: eIF1 + 48S complex + eIF5 → eIF4H + eIF4A subunits complex + 40S:Met-tRNAi:mRNA + eIF2:GDP + EIF4G1 + eIF3 subunits complex + Pi + eIF5 + eIF4B + EIF1AX + eIF4E
Takes place in: cytosol
Activated by: eIF5
Where:
  48S complex = complex of eIF4H, messenger RNA, 43S complex, eIF4B, eIF4F
  43S complex = complex of 40S ribosomal complex, eIF3 subunits complex, EIF1AX, ternary complex
  40S ribosomal complex = complex of RPS13, RPS14, RPS7, RPS3, RPS20, RPS29, RPS18, RPS26, RPS19, RPS8, RPS12, RPS27A(77-156), RPS15A, RPS21, RPS28, FAU, RPS24, RPS6, RPS25, RPS4X,RPS4Y1,RPS4Y2, RPS9, RPS23, RPS5, RPS17, RPS16, RPS3A, RPS27,RPS27L, 18S rRNA (X03205), RPS15, RPSA, RPS11, RPS10, RPS2(1-293)
  RPS4X,RPS4Y1,RPS4Y2 = any of RPS4X, RPS4Y1, RPS4Y2
  RPS27,RPS27L = any of RPS27, RPS27L
  eIF3 subunits complex = complex of EIF3J, eIF3m, eIF3c, EIF3H, EIF3D, EIF3A, EIF3G, EIF3I, eIF3k, eIF3e, eIF3l, EIF3B, EIF3F
  ternary complex = complex of Met-tRNAi, eIF2:GTP
  eIF2:GTP = complex of GTP, MP
  MP = complex of EIF2S3, EIF2S2, EIF2S1
  eIF4F = complex of eIF4A subunits complex, EIF4G1, eIF4E
  eIF4A subunits complex = complex of EIF4A1, EIF4A2
  40S:Met-tRNAi:mRNA = complex of Met-tRNAi, messenger RNA, 40S ribosomal complex
  eIF2:GDP = complex of GDP, MP
References, PMID: 429297, 10659855, 592398, 592399, 11018020, 1095581, 1856230, 641056
Follows, from another pathway: Start codon recognition
Next: step 2
Leads on, in another pathway, to: Formation of eIF2:GDP:eIF2B intermediate

Step 2: The 60S subunit joins the translation initiation complex
Joining of the 60S subunit to form the 80S ribosome is catalyzed by the presence of GTP-bound eIF5B.
Reaction: 40S:Met-tRNAi:mRNA + 60S ribosomal complex + eIF5B:GTP → 80S:Met-tRNAi:mRNA:eIF5B:GTP
Takes place in: cytosol
Where:
  60S ribosomal complex = complex of RPL29, RPL10A, RPL38, RPL27, RPL23, 5S rRNA (V00589), RPL37, RPL8, RPL34, RPL7, 28S rRNA (M11167), 5.8S rRNA (J01866), RPL3,RPL3L, RPL12, RPL18A, RPL17, RPL14, RPL19, RPL31, RPL24, RPL10,RPL10L, RPL35A, RPL11, RPL9, RPL21, RPL7A, RPL36, RPL6, RPL27A(2-148), RPL32, RPLP1, RPL26,RPL26L1, RPL13A, RPL36A,RPL36AL, RPL23A, RPL5, RPL28, RPL40 (UBA52), RPL18, RPL35, RPL15, RPL37A, RPL4, RPL22,RPL22L1, RPL13, RPL30, RPL41, RPLP0, RPLP2, RPL39,RPL39L
  RPL3,RPL3L = any of RPL3, RPL3L
  RPL10,RPL10L = any of RPL10, RPL10L
  RPL26,RPL26L1 = any of RPL26, RPL26L1
  RPL36A,RPL36AL = any of RPL36A, RPL36AL
  RPL22,RPL22L1 = any of RPL22, RPL22L1
  RPL39,RPL39L = any of RPL39, RPL39L
  eIF5B:GTP = complex of GTP, eIF5B
  80S:Met-tRNAi:mRNA:eIF5B:GTP = complex of Met-tRNAi, messenger RNA, 80S ribosome, eIF5B:GTP
  80S ribosome = complex of 60S ribosomal complex, 40S ribosomal complex
References, PMID: 10659855, 592398, 1095581
Follows, from another pathway: Release of 40S and 60S subunits from the 80S ribosome
Next: step 3

Step 3: eIF5B:GTP is hydrolyzed and released
Once the 60S subunit joins the translation initiation complex, eIF5B hydrolyzes its GTP and is released from the now 80S monosome. The fully assembled 80s ribosome is now ready to start elongation of the polypeptide chain.
Reaction: 80S:Met-tRNAi:mRNA:eIF5B:GTP → eIF5B:GDP + 80S:Met-tRNAi:mRNA + Pi
Takes place in: cytosol
Where:
  eIF5B:GDP = complex of eIF5B, GDP
  80S:Met-tRNAi:mRNA = complex of Met-tRNAi, messenger RNA, 80S ribosome
References, PMID: 10659855, 1095581
Leads on, in another pathway, to: Aminoacyl-tRNA binds to the ribosome at the A-site

Genes (117): EIF1AX, EIF2S1, EIF2S2, EIF2S3, EIF3A, EIF3B, EIF3C, EIF3D, EIF3E, EIF3F, EIF3G, EIF3H, EIF3I, EIF3J, EIF3K, EIF3L, EIF3M, EIF4A1, EIF4A2, EIF4B, EIF4E, EIF4G1, EIF4H, EIF5, EIF5B, FAU, J01866, M11167, RPL10, RPL10A, RPL10L, RPL11, RPL12, RPL13, RPL13A, RPL14, RPL15, RPL17, RPL18, RPL18A, RPL19, RPL21, RPL22, RPL22L1, RPL23, RPL23A, RPL24, RPL26, RPL26L1, RPL27, RPL27A, RPL28, RPL29, RPL3, RPL30, RPL31, RPL32, RPL34, RPL35, RPL35A, RPL36, RPL36A, RPL36AL, RPL37, RPL37A, RPL38, RPL39, RPL39L, RPL3L, RPL4, RPL41, RPL5, RPL6, RPL7, RPL7A, RPL8, RPL9, RPLP0, RPLP1, RPLP2, RPS10, RPS11, RPS12, RPS13, RPS14, RPS15, RPS15A, RPS16, RPS17, RPS18, RPS19, RPS2, RPS20, RPS21, RPS23, RPS24, RPS25, RPS26, RPS27, RPS27A, RPS27L, RPS28, RPS29, RPS3, RPS3A, RPS4X, RPS4Y1, RPS4Y2, RPS5, RPS6, RPS7, RPS8, RPS9, RPSA, UBA52, V00589, X03205

These steps make up the pathway: GTP hydrolysis and joining of the 60S ribosomal subunit
Reactome R-HSA-72706

Parent pathway: Cap-dependent Translation Initiation

Hydrolysis of eIF2-GTP occurs after the Met-tRNAi has recognized the AUG. This reaction is catalyzed by eIF5 (or eIF5B) and is thought to cause dissociation of all other initiation factors and allow joining of the large 60S ribosomal subunit. The 60S subunit joins - a reaction catalyzed by eIF5 or eIF5B - resulting in a translation-competent 80S ribosome. Following 60S subunit joining, eIF5B hydrolyzes its GTP and is released from the 80S ribosome, which is now ready to start elongating the polypeptide chain.
References, PMID: 429297, 10659855, 592398, 592399, 11018020, 1095581, 1856230, 641056